# Ubiquitin
Organism: Homo sapiens
Source: UniProt family, family

Members (8):
NEDD8, SUMO1, SUMO1P1, SUMO2, SUMO3, SUMO4, UBB, UBC